Organism: Brucella abortus (strain S19)

Sub-pathway: N(2)-acetyl-L-ornithine from L-glutamate
Step 2 of 4: Acetylglutamate kinase, gene argB (BAbS19_II09140), UniProt B2SC12, EC 2.7.2.8
  N-acetyl-L-glutamate + ATP = N-acetyl-L-glutamyl 5-phosphate + ADP [RHEA:14629]
  Location: Cytoplasm
  Evidence for the pathway: by sequence model
Step 3 of 4: N-acetyl-gamma-glutamyl-phosphate reductase, gene argC (BAbS19_I07560), UniProt B2S533, EC 1.2.1.38
  N-acetyl-L-glutamate 5-semialdehyde + phosphate + NADP(+) = N-acetyl-L-glutamyl 5-phosphate + NADPH + H(+) [RHEA:21588]
  Location: Cytoplasm
  Function: Catalyzes the NADPH-dependent reduction of N-acetyl-5-glutamyl phosphate to yield N-acetyl-L-glutamate 5-semialdehyde.
  Evidence for the pathway: by sequence model

Sub-pathway: carbamoyl phosphate from bicarbonate
Step 1 of 1: Carbamoyl phosphate synthase small chain, gene carA (BAbS19_I14030), UniProt B2S6U9, EC 6.3.5.5
  hydrogencarbonate + L-glutamine + 2 ATP + H2O = carbamoyl phosphate + L-glutamate + 2 ADP + phosphate + 2 H(+) [RHEA:18633]
  L-glutamine + H2O = L-glutamate + NH4(+) [RHEA:15889]
  Function: Small subunit of the glutamine-dependent carbamoyl phosphate synthetase (CPSase). CPSase catalyzes the formation of carbamoyl phosphate from the ammonia moiety of glutamine, carbonate, and phosphate donated by ATP, constituting the first step of 2 biosynthetic pathways, one leading to arginine and/or urea and the other to pyrimidine nucleotides. The small subunit (glutamine amidotransferase) binds and cleaves glutamine to supply the large subunit with the substrate ammonia.
  Evidence for the pathway: by sequence model

Sub-pathway: L-arginine from L-ornithine and carbamoyl phosphate
Step 2 of 3: Argininosuccinate synthase, gene argG (BAbS19_I00670), UniProt B2S7X3, EC 6.3.4.5
  L-citrulline + L-aspartate + ATP = 2-(N(omega)-L-arginino)succinate + AMP + diphosphate + H(+) [RHEA:10932]
  Location: Cytoplasm
  Evidence for the pathway: by sequence model
Step 3 of 3: Argininosuccinate lyase, gene argH (BAbS19_I18600), UniProt B2S8N8, EC 4.3.2.1
  2-(N(omega)-L-arginino)succinate = fumarate + L-arginine [RHEA:24020]
  Location: Cytoplasm
  Evidence for the pathway: by sequence model

Pathway: L-arginine biosynthesis (amino-acid biosynthesis) in Brucella abortus (strain S19).
